Pathway figure: Long-Term Administration of Ginsenosides on the Structure of Intestinal Microflora and the Absorption and Utilization of Saponins in Rats
Paper: Effects of Long-Term Administration of Ginsenosides on the Structure of Intestinal Microflora and the Absorption and Utilization of Saponins in Rats. Guoliang Dou, et al. Metabolites. 2026 Jun;16(6). PMC13303301, F3
Automatic matches of the figure's words to Homo sapiens gene names (unchecked): ARAF, RB1, F2

Caption: Analysis of the conversion pathway of ginsenoside in rats
